A compound

Properties:
* Formula: C25H47N5O15
* Exact mass: 657.3069
* Mol weight: 657.67

Reactions:
* UDP-N-acetyl-alpha-D-glucosamine + Ribostamycin <=> UDP + this compound (R08900, EC 2.4.1.285)
* this compound + H2O <=> 6'''-Deamino-6'''-hydroxyneomycin C + Acetate (R08901, EC 3.5.1.113)

Pathways:
* Neomycin, kanamycin and gentamicin biosynthesis (map00524)
* Biosynthesis of secondary metabolites (map01110)

This compound is 2'''-N-Acetyl-6'''-deamino-6'''-hydroxyneomycin C.
KEGG compound C17587

Cross-references:
* PubChem: 96023932
